# delta-Carotene
KEGG compound C08586

Properties:
- Formula: C40H56
- Exact mass: 536.4382
- Mol weight: 536.87

Reactions:
- alpha-Zeacarotene <=> delta-Carotene (R06961)
- delta-Carotene <=> alpha-Carotene (R06962, EC 5.5.1.19)
- Lycopene <=> delta-Carotene (R06963, EC 5.5.1.18)
- delta-Carotene <=> epsilon-Carotene (R07840, EC 5.5.1.18)

Pathways:
- Carotenoid biosynthesis (map00906)
- Metabolic pathways (map01100)
- Biosynthesis of secondary metabolites (map01110)

Modules:
- Lutein biosynthesis, plants, lycopene => lutein (M01040)

Classification:
- Lipids > PR  Prenol lipids > PR01 Isoprenoids > PR0107 C40 isoprenoids (tetraterpenes)
- Phytochemical compounds > Terpenoids > Carotenoids and apocarotenoids > Carotenoids

Cross-references:
- CAS: 472-92-4
- PubChem: 10779
- ChEBI: 27705
- LIPIDMAPS: LMPR01070266
- KNApSAcK: C00003766
- NIKKAJI: J11.881H
